Organism: Kitasatospora griseola (Streptomyces griseolosporeus)

Sub-pathway: 1-deoxy-D-xylulose 5-phosphate from D-glyceraldehyde 3-phosphate and pyruvate
Step 1 of 1: 1-deoxy-D-xylulose-5-phosphate synthase 1, gene dxs1, UniProt Q9F1V2, EC 2.2.1.7
  D-glyceraldehyde 3-phosphate + pyruvate + H(+) = 1-deoxy-D-xylulose 5-phosphate + CO2 [RHEA:12605]
  Cofactors: Mg(2+), thiamine diphosphate
  Function: Catalyzes the acyloin condensation reaction between C atoms 2 and 3 of pyruvate and glyceraldehyde 3-phosphate to yield 1-deoxy-D-xylulose-5-phosphate (DXP).
  Evidence for the pathway: by sequence model
Step 1 of 1: 1-deoxy-D-xylulose-5-phosphate synthase 2, gene dxs2, UniProt Q8VUR8, EC 2.2.1.7
  D-glyceraldehyde 3-phosphate + pyruvate + H(+) = 1-deoxy-D-xylulose 5-phosphate + CO2 [RHEA:12605]
  Cofactors: Mg(2+), thiamine diphosphate
  Function: Catalyzes the acyloin condensation reaction between C atoms 2 and 3 of pyruvate and glyceraldehyde 3-phosphate to yield 1-deoxy-D-xylulose-5-phosphate (DXP).
  Evidence for the pathway: by sequence model

Pathway: 1-deoxy-D-xylulose 5-phosphate biosynthesis (metabolic intermediate biosynthesis) in Kitasatospora griseola (Streptomyces griseolosporeus).
